Relations of Homo sapiens TERB2 in Comparative Toxicogenomics Database, through Pathway Commons

TERB2 is affected by aflatoxin B1 [PMID 27153756]; bisphenol A [PMID 31601247]; methotrexate [PMID 24449571].